Cyanidin 3-O-(6-O-p-coumaroyl)glucoside (cpd08878) in ModelSEED biochemistry

formula C30H26O13, charge 0, mass 593.0; SMILES O=c1cc(O)cc2oc(-c3ccc(O)c(O)c3)c(O[C@@H]3O[C@H](C[O+]=C([O-])C=Cc4ccc(O)cc4)[C@@H](O)[C@H](O)[C@H]3O)cc1-2; InChIKey QAOBEOXFSUJDJL-SHPGVJHPSA-N

Synonyms: cyanidin 3-O-[6"-O-(p-coumaroyl)] glucoside; cyanidin 3-O-[6-O-(4-coumaroyl)]-beta-D-glucoside; cyanidin 3-O-beta-D-p-coumaroylglucoside

KEGG C12095; MetaCyc CPD-16541

Formed in:
- Cyanidin 3-O-glucoside <=> Cyanidin 3-O-(6-O-p-coumaroyl)glucoside (rxn04399, EC 2.3.1.-)
- 4-Coumaroyl-CoA + Cyanidin 3-O-glucoside <=> CoA + Cyanidin 3-O-(6-O-p-coumaroyl)glucoside (rxn07111, EC 2.3.1.-, 2.3.1.215)
Consumed in:
- Cyanidin 3-O-(6-O-p-coumaroyl)glucoside => Shisonin (rxn04402, EC 2.4.1.-)
- UDP-glucose + Cyanidin 3-O-(6-O-p-coumaroyl)glucoside => UDP + H+ + Shisonin (rxn39732)
- UDP-xylose + Cyanidin 3-O-(6-O-p-coumaroyl)glucoside <=> UDP + 2 H+ + cyanidin 3-O-[2"-O-xylosyl) 6"-O-(p-coumaroyl) glucoside (rxn41346, EC 2.4.2.-)